TRNA modification in Alcanivorax borkumensis (strain ATCC 700651 / DSM 11573 / NCIMB 13689 / SK2)

Class: tRNA modification

Member: tRNA-cytidine(32) 2-sulfurtransferase, gene ttcA (ABO_1266), UniProt Q0VQ34, EC 2.8.1.-
  cytidine(32) in tRNA + S-sulfanyl-L-cysteinyl-[cysteine desulfurase] + AH2 + ATP => 2-thiocytidine(32) in tRNA + L-cysteinyl-[cysteine desulfurase] + A + AMP + diphosphate + H(+) [RHEA:57048]
  Cofactors: Mg(2+), [4Fe-4S] cluster
  Location: Cytoplasm
  Function: Catalyzes the ATP-dependent 2-thiolation of cytidine in position 32 of tRNA, to form 2-thiocytidine (s(2)C32). The sulfur atoms are provided by the cysteine/cysteine desulfurase (IscS) system.
  Evidence for the pathway: by sequence model
